MNXR171254: reaction in the MetaNetX namespace

Reaction: octan-1-ol + beta-D-glucosyl-(1->3)-O-chenodeoxycholate = octyl beta-D-glucose + chenodeoxycholate
Mass and charge balanced.
Compounds:
- octan-1-ol (MNXM2410; chebi:16188), C8H18O, charge 0, SMILES CCCCCCCCO
- beta-D-glucosyl-(1->3)-O-chenodeoxycholate (MNXM746770; chebi:142610), C30H49O9, charge -1, SMILES C[C@H](CCC(=O)[O-])[C@H]1CC[C@H]2[C@@H]3[C@H](O)C[C@@H]4C[C@H](O[C@@H]5O[C@H](CO)[C@@H](O)[C@H](O)[C@H]5O)CC[C@]4(C)[C@H]3CC[C@]12C
- octyl beta-D-glucose (MNXM65383; chebi:41128), C14H28O6, charge 0, SMILES CCCCCCCCO[C@@H]1O[C@H](CO)[C@@H](O)[C@H](O)[C@H]1O
- chenodeoxycholate (MNXM727182; chebi:36234), C24H39O4, charge -1, SMILES C[C@H](CCC(=O)[O-])[C@H]1CC[C@H]2[C@@H]3[C@H](O)C[C@@H]4C[C@H](O)CC[C@]4(C)[C@H]3CC[C@]12C

The same reaction in each source database:
- Rhea 59108: octyl beta-D-glucose + chenodeoxycholate = beta-D-glucosyl-(1->3)-O-chenodeoxycholate + octan-1-ol
